# 2-oxoglutarate and iron-dependent oxygenase domain-containing protein 1 (gene OGFOD1, UniProt Q8N543, HMDBP10653, locus 16q12.2); also called Termination and polyadenylation 1 homolog

Organism: Homo sapiens
Type: enzyme
EC: 1.14.11.-
General function: Involved in iron ion binding
Domains: Ofd1_CTDD (PF10637)

## Associated metabolites
Fe2+; Ascorbic acid (PMID 17139284, 17016423); Prolyl

## Gene Ontology
Function: oxidoreductase activity, acting on paired donors, with incorporation or reduction of molecular oxygen, 2-oxoglutarate as one donor, and incorporation of one atom each of oxygen into both donors; l-ascorbic acid binding; oxidoreductase activity, acting on paired donors, with incorporation or reduction of molecular oxygen; iron ion binding; oxidoreductase activity; vitamin binding; cation binding; metal ion binding; binding; catalytic activity; ion binding; transition metal ion binding
Process: oxidation reduction; metabolic process

## References
PMID 14702039, PMID 15489334, PMID 10997877